TEAD3
Type: protein
Organism: Homo sapiens
Identifier: Q99594
Protein name: Transcriptional enhancer factor TEF-5

Curated causal relations that act on it:
1. WWTR1 (WW domain-containing transcription regulator protein 1) up-regulates TEAD3 by binding.
  Evidence (PMID 23431053; Homo sapiens; YAP/TAZ mainly bind to the transcription factors TEAD1??4 to regulate genes involved in cell proliferation and cell death.): When dephosphorylated, yap/taz enter nuclei and induce gene transcription by interacting with transcription factors tead14.
2. YAP1 (Transcriptional coactivator YAP1) up-regulates TEAD3 by binding.
  Evidence (PMID 23431053; Homo sapiens; Crystallographic data revealed that the N-terminal TEAD-binding domain of YAP wraps around a globular structure formed by the C-terminal domains of TEAD1, 2 and 4): When dephosphorylated, yap/taz enter nuclei and induce gene transcription by interacting with transcription factors tead14.